Reaction: H2O + O2 + Xanthine <-> Urate + H2O2 (SABIO-RK)
Pathways: Metabolic pathways; Purine metabolism
KEGG Reaction: R02107
MetaNetX Reaction: MNXR146741
Rhea Reaction: 21135
MetaCyc Reaction: XANTHINE-OXIDASE-RXN

Bos taurus: xanthine oxidase (EC 1.17.3.2), XDH (P80457). Source: Xanthine oxidase from human liver: purification and characterization (PMID 3010873).
  Xanthine + H2O + O2 => H2O2 + Urate; tissue milk; rate law Michaelis-Menten; pH 6.8, 37 °C; Vmax 5e-05 ± 2.5e-06 mol s^-1 g^-1, Km(Xanthine) 8e-06 ± 1e-06 M
Bos taurus: xanthine oxidase (EC 1.17.3.2), XDH (P80457). Source: Milk xanthine oxidase type D (dehydrogenase) and type O (oxidase). Purification, interconversion and some properties (PMID 4352904).
  O2 + H2O + Xanthine => Urate + H2O2; tissue milk; rate law Michaelis-Menten; pH 8.1, 25 °C; Km(Xanthine) 0.00565 M
  Xanthine + O2 + H2O => Urate + H2O2; tissue milk; rate law Michaelis-Menten; pH 8.1, 25 °C; Km(Xanthine) 0.00424 M
Homo sapiens: xanthine oxidase (EC 1.17.3.2), XDH (P47989). Source: Xanthine oxidase from human liver: purification and characterization (PMID 3010873).
  O2 + H2O + Xanthine => H2O2 + Urate; tissue liver; rate law Michaelis-Menten; pH 6.8, 37 °C; Km(Xanthine) 7e-06 ± 9e-07 M, Vmax 5e-05 ± 2.5e-06 mol s^-1 g^-1
  Xanthine + H2O + O2 => Urate + H2O2; tissue liver; rate law Substrate inhibition; pH 6.8, 37 °C; Ki(Xanthine) 0.00082 M, Vmax 5e-05 ± 2.5e-06 mol s^-1 g^-1
  H2O + O2 + Xanthine => Urate + H2O2; tissue liver; activated by Phenazine ethosulfate; rate law Substrate inhibition; pH 6.8, 37 °C; concentration(Phenazine ethosulfate) 0 to 0.005 M, concentration(Xanthine) 0.00017 M, Vmax 5e-05 ± 2.5e-06 mol s^-1 g^-1, Ki(Phenazine ethosulfate) 0.01 ± 0.0015 M, Km(Phenazine ethosulfate) 1.4e-05 ± 2e-06 M
Lens culinaris: xanthine oxidase (EC 1.17.3.2). Source: Xanthine oxidase in lentil (Lens esculenta) seedlings (PMID 922022).
  H2O + O2 + Xanthine => Urate + H2O2; tissue seedling; pH 8, 37 °C; Km(Xanthine) 0.00105 M, concentration(Xanthine) 0 to 0.001 M, concentration(unknown compound) 0.25 mg/ml, Vmax 1.133e-05 mol s^-1 g^-1